Pathway: ergot alkaloid biosynthesis
Organism: Epichloe festucae var. lolii (Neotyphodium lolii) (Acremonium lolii)

Class: Alkaloid biosynthesis

Member: FAD-linked oxidoreductase easE, gene easE, UniProt A2TBU3, EC 1.-.-.-
  Cofactors: FAD
  Function: FAD-linked oxidoreductase; part of the gene cluster that mediates the biosynthesis of fungal ergot alkaloid ergovaline, the predominant ergopeptine product in E.festucae var. lolii (PubMed:17308187). DmaW catalyzes the first step of ergot alkaloid biosynthesis by condensing dimethylallyl diphosphate (DMAP) and tryptophan to form 4-dimethylallyl-L-tryptophan (By similarity). The second step is catalyzed by the methyltransferase easF that methylates 4-dimethylallyl-L-tryptophan in the presence of S-adenosyl-L-methionine, resulting in the formation of 4-dimethylallyl-L-abrine (By similarity). The catalase easC and the FAD-dependent oxidoreductase easE then transform 4-dimethylallyl-L-abrine to chanoclavine-I which is further oxidized by easD in the presence of NAD(+), resulting in the formation of chanoclavine-I aldehyde (By similarity). Agroclavine dehydrogenase easG then mediates the conversion of chanoclavine-I aldehyde to agroclavine via a non-enzymatic adduct reaction: the substrate is an iminium intermediate that is formed spontaneously from chanoclavine-I aldehyde in the presence of glutathione (By similarity). The presence of easA is not required to complete this reaction (By similarity). Further conversion of agroclavine to paspalic acid is a two-step process involving oxidation of agroclavine to elymoclavine and of elymoclavine to paspalic acid, the second step being performed by the elymoclavine oxidase cloA (By similarity). Paspalic acid is then further converted to D-lysergic acid (By similarity). Ergovaline is assembled from D-lysergic acid and three different amino acids by the D-lysergyl-peptide-synthetase composed of a monomudular (lpsB) and a trimodular (lpsA) nonribosomal peptide synthetase subunit (PubMed:11592979, PubMed:17308187).
  Evidence for the pathway: curator inference (PMID:17308187)
Member: 4-dimethylallyltryptophan N-methyltransferase easF, gene easF, UniProt A2TBU2, EC 2.1.1.261
  4-(3-methylbut-2-enyl)-L-tryptophan + S-adenosyl-L-methionine = 4-(3-methylbut-2-enyl)-L-abrine + S-adenosyl-L-homocysteine + H(+) [RHEA:34435]
  Function: 4-dimethylallyltryptophan N-methyltransferase; part of the gene cluster that mediates the biosynthesis of fungal ergot alkaloid ergovaline, the predominant ergopeptine product in E.festucae var. lolii (PubMed:17308187). DmaW catalyzes the first step of ergot alkaloid biosynthesis by condensing dimethylallyl diphosphate (DMAP) and tryptophan to form 4-dimethylallyl-L-tryptophan (By similarity). The second step is catalyzed by the methyltransferase easF that methylates 4-dimethylallyl-L-tryptophan in the presence of S-adenosyl-L-methionine, resulting in the formation of 4-dimethylallyl-L-abrine (By similarity). The catalase easC and the FAD-dependent oxidoreductase easE then transform 4-dimethylallyl-L-abrine to chanoclavine-I which is further oxidized by easD in the presence of NAD(+), resulting in the formation of chanoclavine-I aldehyde (By similarity). Agroclavine dehydrogenase easG then mediates the conversion of chanoclavine-I aldehyde to agroclavine via a non-enzymatic adduct reaction: the substrate is an iminium intermediate that is formed spontaneously from chanoclavine-I aldehyde in the presence of glutathione (By similarity). The presence of easA is not required to complete this reaction (By similarity). Further conversion of agroclavine to paspalic acid is a two-step process involving oxidation of agroclavine to elymoclavine and of elymoclavine to paspalic acid, the second step being performed by the elymoclavine oxidase cloA (By similarity). Paspalic acid is then further converted to D-lysergic acid (By similarity). Ergovaline is assembled from D-lysergic acid and three different amino acids by the D-lysergyl-peptide-synthetase composed of a monomudular (lpsB) and a trimodular (lpsA) nonribosomal peptide synthetase subunit (PubMed:11592979, PubMed:17308187).
  Evidence for the pathway: curator inference (PMID:17308187)
Member: Agroclavine dehydrogenase, gene easG, UniProt A2TBU1, EC 1.5.1.46
  agroclavine + NADP(+) = didehydroagroclavine + NADPH + H(+) [RHEA:34059]
  Evidence for the pathway: curator inference (PMID:17308187)
Member: Dioxygenase easH, gene easH, UniProt A2TBT9, EC 1.14.11.-
  Cofactors: Fe cation
  Function: Dioxygenase; part of the gene cluster that mediates the biosynthesis of fungal ergot alkaloid ergovaline, the predominant ergopeptine product in E.festucae var. lolii (PubMed:17308187). DmaW catalyzes the first step of ergot alkaloid biosynthesis by condensing dimethylallyl diphosphate (DMAP) and tryptophan to form 4-dimethylallyl-L-tryptophan (By similarity). The second step is catalyzed by the methyltransferase easF that methylates 4-dimethylallyl-L-tryptophan in the presence of S-adenosyl-L-methionine, resulting in the formation of 4-dimethylallyl-L-abrine (By similarity). The catalase easC and the FAD-dependent oxidoreductase easE then transform 4-dimethylallyl-L-abrine to chanoclavine-I which is further oxidized by easD in the presence of NAD(+), resulting in the formation of chanoclavine-I aldehyde (By similarity). Agroclavine dehydrogenase easG then mediates the conversion of chanoclavine-I aldehyde to agroclavine via a non-enzymatic adduct reaction: the substrate is an iminium intermediate that is formed spontaneously from chanoclavine-I aldehyde in the presence of glutathione (By similarity). The presence of easA is not required to complete this reaction (By similarity). Further conversion of agroclavine to paspalic acid is a two-step process involving oxidation of agroclavine to elymoclavine and of elymoclavine to paspalic acid, the second step being performed by the elymoclavine oxidase cloA (By similarity). Paspalic acid is then further converted to D-lysergic acid (By similarity). Ergovaline is assembled from D-lysergic acid and three different amino acids by the D-lysergyl-peptide-synthetase composed of a monomudular (lpsB) and a trimodular (lpsA) nonribosomal peptide synthetase subunit (PubMed:11592979, PubMed:17308187).
  Evidence for the pathway: curator inference (PMID:17308187)
Member: D-lysergyl-peptide-synthetase subunit 1, gene lpsA, UniProt Q96V34, EC 2.3.1.-
  Function: D-lysergyl-peptide-synthetase subunit 1; part of the gene cluster that mediates the biosynthesis of fungal ergot alkaloid ergovaline, the predominant ergopeptine product in E.festucae var. lolii (PubMed:17308187). DmaW catalyzes the first step of ergot alkaloid biosynthesis by condensing dimethylallyl diphosphate (DMAP) and tryptophan to form 4-dimethylallyl-L-tryptophan (By similarity). The second step is catalyzed by the methyltransferase easF that methylates 4-dimethylallyl-L-tryptophan in the presence of S-adenosyl-L-methionine, resulting in the formation of 4-dimethylallyl-L-abrine (By similarity). The catalase easC and the FAD-dependent oxidoreductase easE then transform 4-dimethylallyl-L-abrine to chanoclavine-I which is further oxidized by easD in the presence of NAD(+), resulting in the formation of chanoclavine-I aldehyde (By similarity). Agroclavine dehydrogenase easG then mediates the conversion of chanoclavine-I aldehyde to agroclavine via a non-enzymatic adduct reaction: the substrate is an iminium intermediate that is formed spontaneously from chanoclavine-I aldehyde in the presence of glutathione (By similarity). The presence of easA is not required to complete this reaction (By similarity). Further conversion of agroclavine to paspalic acid is a two-step process involving oxidation of agroclavine to elymoclavine and of elymoclavine to paspalic acid, the second step being performed by the elymoclavine oxidase cloA (By similarity). Paspalic acid is then further converted to D-lysergic acid (By similarity). Ergovaline is assembled from D-lysergic acid and three different amino acids by the D-lysergyl-peptide-synthetase composed of a monomudular (lpsB) and a trimodular (lpsA) nonribosomal peptide synthetase subunit (PubMed:11592979, PubMed:17308187).
  Evidence for the pathway: curator inference (PMID:11592979)
Member: D-lysergyl-peptide-synthetase subunit 2, gene lpsB, UniProt A2TBU4, EC 2.3.1.-
  Function: D-lysergyl-peptide-synthetase subunit 2; part of the gene cluster that mediates the biosynthesis of fungal ergot alkaloid ergovaline, the predominant ergopeptine product in E.festucae var. lolii (PubMed:17308187). DmaW catalyzes the first step of ergot alkaloid biosynthesis by condensing dimethylallyl diphosphate (DMAP) and tryptophan to form 4-dimethylallyl-L-tryptophan (By similarity). The second step is catalyzed by the methyltransferase easF that methylates 4-dimethylallyl-L-tryptophan in the presence of S-adenosyl-L-methionine, resulting in the formation of 4-dimethylallyl-L-abrine (By similarity). The catalase easC and the FAD-dependent oxidoreductase easE then transform 4-dimethylallyl-L-abrine to chanoclavine-I which is further oxidized by easD in the presence of NAD(+), resulting in the formation of chanoclavine-I aldehyde (By similarity). Agroclavine dehydrogenase easG then mediates the conversion of chanoclavine-I aldehyde to agroclavine via a non-enzymatic adduct reaction: the substrate is an iminium intermediate that is formed spontaneously from chanoclavine-I aldehyde in the presence of glutathione (By similarity). The presence of easA is not required to complete this reaction (By similarity). Further conversion of agroclavine to paspalic acid is a two-step process involving oxidation of agroclavine to elymoclavine and of elymoclavine to paspalic acid, the second step being performed by the elymoclavine oxidase cloA (By similarity). Paspalic acid is then further converted to D-lysergic acid (By similarity). Ergovaline is assembled from D-lysergic acid and three different amino acids by the D-lysergyl-peptide-synthetase composed of a monomudular (lpsB) and a trimodular (lpsA) nonribosomal peptide synthetase subunit (PubMed:11592979, PubMed:17308187).
  Evidence for the pathway: experimental (PMID:17308187)
